Compound: Hygromycin A
KEGG compound C17579

## Properties
  Formula: C23H29NO12
  Exact mass: 511.169
  Mol weight: 511.4759

## Pathways
  Biosynthesis of antibiotics (map01130)

## Cross-references
  CAS: 6379-56-2
  PubChem: 96023924
  ChEBI: 69414
  ChEMBL: CHEMBL267436
  NIKKAJI: J152.079B
